superpathway of L-homoserine and L-methionine biosynthesis

Source: MetaCyc pathway diagram

Identifier: METSYN-PWY

Processes:
1. ATP + asp => L-aspartyl-4-phosphate + ADP
   catalysed by: MetL; aspartate kinase (needs or is activated by Mg2+) (inhibited by thr); AT3G02020; ThrA (needs or is activated by L-homoserine) (inhibited by lys, thr); YclM (needs or is activated by thr) (inhibited by lys); LysC (inhibited by leu, lys, S-(2-aminoethyl)-L-cysteine); aspartokinase (aspartokinase β subunit, aspartokinase α subunit); aspartate kinase II (aspartate kinase II β subunit, aspartate kinase II α subunit) (needs or is activated by ammonium, K+) (inhibited by lys); LysC
2. H+ + L-aspartyl-4-phosphate + NADPH <=> phosphate + NADP+ + L-aspartate-semialdehyde
   catalysed by: aspartate semialdehyde dehydrogenase; Asd (inhibited by borate, ammonium, K+, tris, Na+, L-cystine, p-hydroxymercuribenzoate, 5,5'-dithio-bis-2-nitrobenzoate, iodoacetate, N-ethylmaleimide, L-2-amino-4-oxo-5-chloropentanoate, glutathione); Asd; Asd (inhibited by formaldehyde)
3. NAD(P)H + H+ + L-aspartate-semialdehyde => NAD(P)+ + L-homoserine
   catalysed by: ThrA (needs or is activated by K+, ATP) (inhibited by L-2-amino-4-oxo-5-chloropentanoate, thr); MetL
4. succinyl-CoA + L-homoserine => coenzyme A + O-succinyl-L-homoserine
   catalysed by: MetA (inhibited by met, SAM, diethylpyrocarbonate, iodoacetamide, α-methylmethionine)
5. cys + O-succinyl-L-homoserine => succinate + H+ + L-cystathionine
   catalysed by: cystathionine γ-synthase; MetB
6. L-cystathionine => 2-aminoprop-2-enoate + L-homocysteine
   catalysed by: L-cystathione β-lyase / β L-selenocystathionase
7. 2-aminoprop-2-enoate => 2-iminopropanoate
8. H2O + 2-iminopropanoate => pyruvate + ammonium
   catalysed by: RidA
9. a 5-methyltetrahydrofolate + L-homocysteine => a tetrahydrofolate + met
   catalysed by: MetH (needs or is activated by Zn2+, methylcobalamin) (inhibited by tetrahydropteroyl mono-L-glutamate, met); MetE; methionine synthase; MetH
10. 5-methyltetrahydropteroyl tri-L-glutamate + L-homocysteine <=> tetrahydropteroyl tri-L-glutamate + met
   catalysed by: methionine synthase; MetE (inhibited by phosphate, EDTA); homocysteine methyltransferase; MetE [extracellular region] (needs or is activated by Zn2+ [extracellular region]) (inhibited by 5-methyl-tetrahydropteroyl-α-glutamylglutamate [extracellular region], EDTA [extracellular region], tetrahydropteroyl-α-glutamylglutamate [extracellular region], pteroyl-γ-glutamyl-γ-glutamylglutamate [extracellular region]); MetE
